Casini2022 - genome scale metabolic model (iMTD22IC) of Methanothermobacter thermautotrophicus Delta H (BioModels MODEL2211290001): PreQ0/PreQ1
Organism: Methanothermobacter thermautotrophicus str. Delta H
5 reactions and 7 genes.

1. MptA (FolE): GTP cyclohydrolase I (GTPCI), EC 3.5.4.16
   Guanosine 5'-triphosphate + H2O → 7,8-Dihydroneopterin 3'-triphosphate, 2-Amino-4-hydroxy-6-(erythro-1,2,3-trihydroxypropyl)dihydropteridine triphosphate, 6-(L-erythro-1,2-Dihydroxypropyl 3-triphosphate)-7,8-dihydropterin + formate + 2 Intracellular proton, H+_c  (cytosol)
   Genes: ISG35_05690
   KEGG R00424

2. QueD: 6-carboxy-5,6,7,8-tetrahydropterin synthase (CPH4S), EC 4.1.2.50
   7,8-Dihydroneopterin 3'-triphosphate, 2-Amino-4-hydroxy-6-(erythro-1,2,3-trihydroxypropyl)dihydropteridine triphosphate, 6-(L-erythro-1,2-Dihydroxypropyl 3-triphosphate)-7,8-dihydropterin + H2O ⇌ Acetaldehyde + 6-Carboxy-5,6,7,8-tetrahydropterin, 6-Carboxytetrahydropterin + Intracellular proton, H+_c + Inorganic triphosphate  (cytosol)
   Genes: ISG35_05850
   KEGG R09959

3. QueE: 7-deaza-7-carboxyguanine synthase (CDGS), EC 4.3.99.3
   6-Carboxy-5,6,7,8-tetrahydropterin, 6-Carboxytetrahydropterin + Intracellular proton, H+_c ⇌ 7-Carboxy-7-carbaguanine, 7-Carboxy-7-deazaguanine + Ammonia  (cytosol)
   Genes: ISG35_05845
   KEGG R10002

4. QueC: 7-cyano-7-carbaguanine synthase (CCGS), EC 6.3.4.20
   ATP + 7-Carboxy-7-carbaguanine, 7-Carboxy-7-deazaguanine + Ammonia → ADP + Intracellular proton, H+_c + H2O + Phosphate + 7-Cyano-7-carbaguanine, 7-Cyano-7-deazaguanine (queuosine)  (cytosol)
   Genes: ISG35_05260
   KEGG R09978

5. Sum reaction from PreQ0 to PreQ1 (without tRNA) (SUMQ1), EC 2.4.2.48
   7-Cyano-7-carbaguanine, 7-Cyano-7-deazaguanine (queuosine) + L-Glutamine + H2O ⇌ 7-aminomethyl-7-deazaguanine (archaeosine) + L-Glutamate  (cytosol)
   Genes: ISG35_00795 and ISG35_07980 and ISG35_09000
   KEGG R10209